EC 2.3.1.54: formate C-acetyltransferase (BRENDA) (part 2 of 3)

Inhibitors (-):
- the putative pyruvate formate-lyase deactivase, as activity of AdhE together with an alcohol dehydrogenase and an acetaldehyde-CoA dehydrogenase activities, is not active on the enzyme PFL, it has no PFL deactivating activity; Escherichia coli [Nnyepi 2007]
- 2-mercaptoethanol (rapid, reversible inactivation, deactivation is a non-destructive transfer of an H atom equivalent to quench the glycyl radical); Escherichia coli [Nnyepi 2007]
- Acetylphosphinate (mechanism-based inactivator); Escherichia coli [Ulissi-DeMario 1991]
- ADP; Clostridium beijerinckii, Clostridium butyricum, Clostridium kluyveri [Thauer 1972]
- ATP; Clostridium butyricum, Lactococcus lactis, Streptococcus mutans [Asanuma 2000]
- ATP (regulates pyruvate cleavage to acetyl-CoA and formate, 10 mM reduces the reactin velocity by 95%); Clostridium beijerinckii, Clostridium butyricum, Clostridium kluyveri [Thauer 1972]
- Cl-; Clostridium beijerinckii, Clostridium butyricum, Clostridium kluyveri [Thauer 1972]
- CoA (inhibits exchange reaction between pyruvate and formate, inhibits formate formation from pyruvate above 0.075 mM); Clostridium beijerinckii, Clostridium butyricum, Clostridium kluyveri [Thauer 1972]
- D-Glyceraldehyde-3-phosphate; Lactococcus lactis, Streptococcus mutans, Streptococcus equinus [Takahashi 1982, Asanuma 2000, Asanuma 2002, Melchiorsen 2002]
- DEAE-cellulose (treated extracts do not catalyze formate formation from pyruvate); Clostridium beijerinckii, Clostridium butyricum, Clostridium kluyveri [Thauer 1972]
- dihydroxyacetone phosphate; Lactococcus lactis, Streptococcus mutans, Streptococcus equinus [Takahashi 1982, Asanuma 2000, Asanuma 2002, Melchiorsen 2002]
- dioxygen; Escherichia coli [Zhang 2001]
- DTT (reversible inactivation, deactivation is a non-destructive transfer of an H atom equivalent to quench the glycyl radical); Escherichia coli [Nnyepi 2007]
- formate (product inhibition); Escherichia coli [Knappe 1974]
- HPO42-; Clostridium beijerinckii, Clostridium butyricum, Clostridium kluyveri [Thauer 1972]
- hypophosphite; Escherichia coli [Thauer 1972, Ulissi-DeMario 1991]
- hypophosphite (formate formation from pyruvate inhibited); Chlamydomonas reinhardtii [Hemschemeier 2008]
- hypophosphite (strongly inhibits formate formation from pyruvate); Clostridium beijerinckii, Clostridium butyricum, Clostridium kluyveri [Thauer 1972]
- iodoacetate; Escherichia coli [Conradt 1984]
- methacrylate (substrate-analogue suicide inhibitor); Escherichia coli [Plaga 2000]
- methacrylate (suicide inhibition mechanism, possibly involving also Arg176 and Arg435, binds to Cys419, modeling, overview); Escherichia coli [Lucas 2005]
- oxamate (isosteric, chemically inert pyruvate analogue); Streptococcus pneumoniae D39 [Yesilkaya 2009]
- oxygen; Escherichia coli [Hanzevacki 2019b]
- S-adenosyl-L-homocysteine; Clostridium butyricum, Escherichia coli [Wood 1972, Knappe 1975]
- SO42-; Clostridium beijerinckii, Clostridium butyricum, Clostridium kluyveri [Thauer 1972]

Ki:
- 0.42 mM for methacrylate (pH 7.4, 30°C); Escherichia coli [Plaga 2000]

KM:
- kinetics and equilibrium constant for the enzyme's interaction with activating enzyme PFL-AE, the interaction is very slow and rate-limited by large conformational changes, circular dichroism study; Escherichia coli [Crain 2014]
- steady-state kinetics of wild-type and mutant enzymes; Escherichia coli [Yang 2007]
- 0.0068 mM for CoA; Escherichia coli [Knappe 1974, Knappe 1975]
- 0.012 mM for CoA (pyruvate); Clostridium butyricum [Thauer 1972]
- 0.051 mM for acetyl-CoA; Escherichia coli [Knappe 1974, Knappe 1975]
- 0.26 mM for acetyl-CoA; Clostridium butyricum [Thauer 1972]
- 0.6 mM for pyruvate (pyruvate-formate exchange); Clostridium butyricum [Thauer 1972]
- 0.964 mM for pyruvate (pH 7.6, 30°C, recombinant mutant A273C); Escherichia coli [Yang 2007]
- 1.6 mM for pyruvate; Clostridium butyricum [Thauer 1972, Asanuma 2000]
- 10 mM for formate; Clostridium butyricum [Thauer 1972]
- 2 mM for pyruvate; Escherichia coli, Streptococcus equinus [Knappe 1975, Asanuma 2000]
- 2.05 mM for pyruvate; Escherichia coli [Knappe 1974]
- 2.37 mM for pyruvate (pH 7.6, 30°C, recombinant wild-type enzyme); Escherichia coli [Yang 2007]
- 2.6 mM for pyruvate; Streptococcus mutans [Asanuma 2000]
- 20 mM for formate (pyruvate-formate exchange); Clostridium butyricum [Thauer 1972]
- 24 mM for formate; Escherichia coli [Knappe 1974, Knappe 1975]
- 24.5 mM for formate; Escherichia coli [Knappe 1974]
- 3.55 mM for pyruvate (pH 7.6, 30°C, recombinant mutant E400I); Escherichia coli [Yang 2007]
- 3.6 mM for pyruvate (pH 7.6, 30°C, recombinant mutant E336C); Escherichia coli [Yang 2007]

kcat:
- 11 s-1 for pyruvate; Escherichia coli [Knappe 1974]
- 12.8 s-1 for pyruvate (forward direction); Escherichia coli [Himo 1998]
- 3.8 s-1 for formate; Escherichia coli [Knappe 1974]
- 4.33 s-1 for formate (backward direction); Escherichia coli [Himo 1998]

Specific activity:
- ethanol-producing fermentative metabolism in Chlamydomonas reinhardtii proposed to be initiated by pyruvate formate-lyase, heterologous expression of Chlamydomonas Pfl1 protein in pyruvate formate-lyase-deficient strain of Escherichia coli, enzmye activity under anaerobic conditions regained, Pfl1 fermentation pathway of Chlamydomonas reinhardtii under physiological condition of sulfur depletion analyzed, formate accumulation measured; Chlamydomonas reinhardtii [Hemschemeier 2008]
- mechanistic effect of choosing different protonation states for a substrate carboxylate group that is involved in a salt bridge with an arginine residue analyzed, modeling of arginine-bound carboxylates, computational details, neutral model and anionic model presented, extended model consists of pyruvate in a complex with methylguanidinum and methylthiyl radical, neutral carboxylic acid as a more realistic approximation to the salt bridge arrangement than a bare anionic carboxylate substituent; Escherichia coli [Condic-Jurkic 2008]
- 12 µmol/min/mg; Streptococcus mutans [Takahashi 1982]
- 160 µmol/min/mg; Escherichia coli [Conradt 1984]
- 25 µmol/min/mg; Escherichia coli [Knappe 1975]
- 60 µmol/min/mg; Escherichia coli [Knappe 1974]

Function:
- malfunction (an enzyme-deletion mutant reveals a 60% decrease in invasion efficiency when compared to the wild type); Staphylococcus aureus [Kim 2019]
- malfunction (mutation of either pflB, which codes for PFL, or pflA, which codes for pyruvate formate lyase activating enzyme, results in abrogation of mixed acid fermentation on galactose, and leads to a decrease in pneumococcal virulence); Streptococcus pneumoniae [Al-Bayati 2017]
- metabolism (NADH generated from anaerobic glycerol metabolism in the absence of fumarate is oxidized through the pyruvate formate-lyase-ethanol fermentation pathway. Thus, the enzyme is essential to avoid the accumulation of excess NADH during fumarate-independent anaerobic glycerol metabolism); Enterococcus faecalis [Doi 2014]
- metabolism (anaerobic fermentation pathway yielding 3 ATP per glucose, pyruvate channeling to fermentation product, lactate dehydrogenase and pyruvate dehydrogenase are alternative pyruvate channeling enzymes during fermentation); Escherichia coli str. K-12 substr. W3110 [Wang 2010]
- metabolism (anaerobic glucose metabolism, direct link between fermentative metabolism and virulence in infected mice); Streptococcus pneumoniae D39 [Yesilkaya 2009]
- metabolism (multiple regulators control the transcription of pflA and pflB, some of these regulators are induced by galactose, their control over pflA and pflB is influenced by sodium formate, they exert regulatory influence on each other, and are required for pneumococcal colonization and virulence. Transcriptional profile of mutant DELTApflB compared to the wild-type D39 strain, expression of seven genes annotated as transcriptional regulators is either significantly up or downregulated in the mutant, overview. CcpA, GlnR, and GntR interact with the putative promoters of pflA and pflB, impact of formate on binding affinity of CcpA and GlnR); Streptococcus pneumoniae [Al-Bayati 2017]
- metabolism (the enzyme can serve as a sole route for microbial growth on acetate and formate); Escherichia coli [Zelcbuch 2016]
- metabolism (the enzyme catalyzes the conversion of pyruvate and CoA to formate and acetyl-CoA during anaerobic glucose metabolism); Escherichia coli [Byer 2018]
- metabolism (the enzyme takes part in the metabolic pathway of pyruvate to ethanol in Thermoanaerobacterium saccharolyticum); Thermoanaerobacterium saccharolyticum [Zhou 2015]
- physiological function (anaerobic alkane degradation in Archaeoglobus fulgidus may involve the gene pflD in alkane activation through addition to fumarate); Archaeoglobus fulgidus [Khelifi 2014]
- physiological function (enzyme deletion mutant displays pleiotropic effects. In the mutant, no formate is produced, glucose consumption is delayed, and ethanol production is decreased, whereas acetate and lactate production are unaffected. All metabolic alterations can be restored by addition of formate or complementation of the mutant. In compensation reactions, serine and threonine are consumed better by the mutant than by the wild-type. The mutant displays reduced production of formylated peptides compared to the parental strain. Arginine consumption and arc operon transcription are increased in the mutant. Enzyme plays a significant role in the anaerobic layer of a biofilm); Staphylococcus aureus [Leibig 2011]
- physiological function (enzyme pyruvate formate-lyase is responsible for intracellular formate generation in enterobacteria and other microbes); Escherichia coli [Doberenz 2014]
- physiological function (pyruvate formate lyase (PFL) forms an alternative pathway for acetyl-CoA biosynthesis. Pyruvate formate lyase is characterized as an enzyme functional at anaerobic conditions, since the radical in the enzyme's active form is sensitive to oxygen. PFL pathway can be functional at aerobic growth conditions in yeast when coexpressed with appropriate electron donors); Escherichia coli [Zhang 2015b]
- physiological function (pyruvate formate lyase (PFL), converting pyruvate to formate and acetyl-CoA, is the key enzyme for mixed acid fermentation. Active pyruvate formate lyase (PFL) synthesis is finely tuned, and feedback inhibition and activation involving the pyruvate formate lyase activating enzyme, are detected, analysis of the transcriptional regulation of gene pflA, overview. The pyruvate formate lyase activating enzyme (PFL-AE) is responsible for posttranslational activation of inactive PFL); Streptococcus pneumoniae [Al-Bayati 2017]
- physiological function (pyruvate formate-lyase (PFL) supplies the citric acid cycle with acetyl-CoA during anaerobic glycolysis by catalyzing the formation of acetyl-CoA and formate from CoA and pyruvate, and is a central enzyme in anaerobic metabolism of Escherichia coli and other facultative anaerobes. PFL is a glycyl radical enzyme, which play key roles in anaerobic metabolism in microbes, including the reduction of ribonucleotides to deoxyribonucleotides, synthesis of benzylsuccinate, and conversion of choline to trimethylamine); Escherichia coli [Crain 2014]
- physiological function (the enzyme is involved in the invasion of intestinal cells); Staphylococcus aureus [Kim 2019]
- physiological function (the physiological role of pyruvate formate-lyase is supplying C1 units for biosyntheses); Thermoanaerobacterium saccharolyticum [Zhou 2015]

Expression:
- analysis of the transcriptional regulation of gene pflB, overview; Streptococcus pneumoniae [Al-Bayati 2017]
- up-regulated (9fold increase in SPD0420 mutants in galactose compared to glucose-grown bacteria in anaerobic conditions, in aerobiosis, 2.4fold upregulation of SpD0420 mutant, 3.5fold in SPD1774 mutant in galactose compared to glucose-grown bacteria); Streptococcus pneumoniae D39 [Yesilkaya 2009]
- up-regulated (coexpression of either of the electron donors reduced ferredoxin or reduced flavodoxin has a positive effect on growth under aerobic conditions, indicating increased activity of PFL. with a higher final biomass concentration and a significant increase in transcription of formate dehydrogenases); Escherichia coli [Zhang 2015a]
- up-regulated (expression of pyruvate formate-lyase is upregulated during anaerobic culture with glycerol); Enterococcus faecalis [Doi 2014]
- up-regulated (in all pyruvate ferredoxin oxidoreductase enzyme, gene pfor deletion strains, the expression levels of pyruvate formate-lyase genes are increased about sixfold compared with the parent strain. The strains show different growth dependent on the medium used); Thermoanaerobacterium saccharolyticum [Zhou 2015]
- up-regulated (pflD gene expression is upregulated during the growth of Archaeoglobus fulgidus on an n-alkane (C16) compared with growth on a fatty acid); Archaeoglobus fulgidus [Khelifi 2014]

Localisation:
- cytoplasm; Streptococcus thermophilus [Derzelle 2005]
- cytoplasm (the normally soluble dimeric enzyme pyruvate formate-lyase (PflB) interacts specifically with FocA, association of PflB with the cytoplasmic membrane is FocA-dependent); Escherichia coli [Doberenz 2014]
- membrane; Escherichia coli [Doberenz 2014]
- mitochondrion; Chlamydomonas reinhardtii [Atteia 2006]

Source tissue:
- cell culture (formate accumulation inside anaerobically adapted Chlamydomonas reinhardtii CC-277 cells measured); Chlamydomonas reinhardtii [Hemschemeier 2008]
- cell culture (microaerobic cultures, glucose-limited chemostat cultures, different strains, growth rates, overview); Escherichia coli [Zhu 2007]
- culture condition:anaerobically-grown cell; Escherichia coli, Piromyces sp. E2, Streptococcus mutans [Hasona 2004, Boxma 2004, Takahashi-Abbe 2003]
- culture condition:cellobiose-grown cell; Acetivibrio thermocellus [Sparling 2006]
- culture condition:milk-grown cell; Streptococcus thermophilus [Derzelle 2005]
- culture medium (formate accumulation in the medium of anaerobically adapted Chlamydomonas reinhardtii CC-277 cells measured); Chlamydomonas reinhardtii [Hemschemeier 2008]

Post-translational modification:
- PFL-activating enzyme; Streptococcus pneumoniae D39 [Yesilkaya 2009]

Variants:
- construction of a pflB gene disruptant of strain W11 that barely utilizes glycerol under anaerobic conditions, but the growth of the DELTApfl mutant strain cultured with either glucose or dihydroxyacetone under anaerobic conditions is the same as that of wild-type strain W11; Enterococcus faecalis [Doi 2014]
- construction of the pfl deletion resulting in two different strains LL1164 and LL1170 with two different phenotypes, high lactate and low lactate, respectively. Of eight colonies picked, two have the LL1164 phenotype and six have the LL1170 phenotype. Strain LL1170 consumes more cellobiose, produces more acetate and ethanol and less lactate than strain LL1164. A pfor/pfl double deletion strain LL1178 consumes about 70% of the 5 g/L cellobiose initially present, which is about the same as its parent strain LL1141. It requires sodium acetate for growth, even in the presence of yeast extract. Lactate is the main product of fermentation; Thermoanaerobacterium saccharolyticum [Zhou 2015]
- deletion of both pflA and pflB (strain RM220) partially restores the ability of the strain to respond to exogenous formate; Escherichia coli [Doberenz 2014]
- mutant strain CL3 with deletions in pflB, adhE, and frdA genes producing D-lactate from glucose, 44% slower growth under anaerobic conditions, 2.8fold higher glycolytic flux, 95% lactate yield, 22% lower ATP/ADP ratio; Escherichia coli str. K-12 substr. MG1655 [Utrilla 2009]
- mutant strain YK167 lacking pyruvate formate-lyase shows almost 50% increase in glucose consumption and flux with higher flux to lactate and lower ATP-yield, double mutant for pyruvate formate-lyase and lactate dehydrogenase (strain SE2382) shows 50% lower glucose flux and ATP yield than strain YK167 and results in reduced cell mass growth; Escherichia coli str. K-12 substr. W3110 [Wang 2010]
- no formate production and decrease of unsaturation index in downstream (in absence of acetate) fatty acid production in mutants SPD0420M (enzyme mutant) and SPD1774M (activating enzyme mutant), restored by complementation, increased survival and lower disease sign score of mice infected with mutant strains, wild-type survival rate in complemented mutants, lower nasopharynx numbers and lower survival in lungs, intravenous infection with similar growth of mutant and wild-type. All mutant and wild-type strains grow better under aerobic than anaerobic conditions with glucose as sole carbon source, no difference in growth rate and yields between mutants and wild-type, with galactose (generally lower growth rate than with glucose) as carbon source all but strain SPD1774M grow better under aerobic conditions, strain SPD1774M better under anaerobic conditions, strain SPD0420M has lower growth rate than wild-type under anaerobiosis, the complemented strain SPD0420Comp grows better than SPD0420M in anaerobiosis. Mutants SPD035M and SPD0229M do not affect pyruvate formate lyase dependent product formation.; Streptococcus pneumoniae D39 [Yesilkaya 2009]
- recombinant coexpression of the enzyme with pyruvate format lyase activating enzyme and flavodoxin or ferredoxin in Saccharomyces cerevisiae leads to over 20fold increased expression of endogenous formate dehydrogenases FDH1 and FDH2; Escherichia coli [Zhang 2015b]
- A273C (site-directed mutagenesis, the mutant is less thermostable than the wild-type enzyme); Escherichia coli [Yang 2007]
- E336C (site-directed mutagenesis, the mutant is more thermostable than the wild-type enzyme, Tm is increased 3.7fold, half-life 1.8fold); Escherichia coli [Yang 2007]
- E400I (site-directed mutagenesis, the mutant is more thermostable than the wild-type enzyme, Tm is increased 2.2fold, half-life 2.21fold); Escherichia coli [Yang 2007]

Subunits:
- secondary structure, overview; Escherichia coli [Yang 2007]
- dimer; Streptococcus mutans, Escherichia coli, Clostridium pasteurianum [Conradt 1984, Takahashi 1982, Ulissi-DeMario 1991, Knappe 1993, Asanuma 2000, Asanuma 2002, Becker 2002, Doberenz 2014]
- dimer (1 * 87000 + 1 * 83000, TOF-MS flight mass spectrometry, SDS-PAGE); Streptococcus equinus [Asanuma 2000, Asanuma 2002]
- dimer (2 * 70000); Escherichia coli [Knappe 1975]
- dimer (2 * 80000-90000, SDS-PAGE); Streptococcus equinus [Asanuma 2000]
- dimer (2 * 85000, homodimer, SDS-PAGE); Escherichia coli, Clostridium pasteurianum [Weidner 1996, Conradt 1984, R๖del 1988, Wagner 1992, Becker 1999, Zhang 2001, Lehtioe 2002]
- dimer (2 * 85500, homodimer, SDS-PAGE); Escherichia coli [Conradt 1984]
- dimer (2 * 90000, SDS-PAGE); Streptococcus mutans [Takahashi 1982]
- homodimer; Escherichia coli [Hanzevacki 2019a]
- homodimer (2 * 85000, SDS-PAGE); Escherichia coli [Byer 2018]
- tetramer (4 * 95000, structure analysis, crystal packing, solution X-ray scattering, and ultracentrifugation); Archaeoglobus fulgidus [Lehtioe 2006]

Molecular weight:
- 140000 Da (gel filtration, sedimentation velocity); Escherichia coli [Knappe 1975]
- 150000 Da (gel filtration); Escherichia coli [Knappe 1974]
- 151000 Da (sedimentation equilibrium); Escherichia coli [Conradt 1984]
- 170000 Da; Escherichia coli [Ulissi-DeMario 1991, Knappe 1993]
- 170000-180000 Da (gel filtration); Streptococcus mutans [Takahashi 1982]
- 180000 Da (TOF-MS flight mass spectrometry); Streptococcus equinus [Asanuma 2000]
- 297000 Da (dynamic light scattering, analytical ultracentrifugation); Archaeoglobus fulgidus [Lehtioe 2006]
- 70000 Da (2 * 70000); Escherichia coli [Knappe 1975]
- 80000 Da (identification of pfl gene product); Escherichia coli [Conradt 1984]
- 80000-85000 Da (SDS-PAGE); Streptococcus sanguinis, Streptococcus salivarius [Weidner 1996]
- 83000 Da (1 * 87000 + 1 * 83000, TOF-MS flight mass spectrometry, SDS-PAGE); Streptococcus equinus [Asanuma 2000, Asanuma 2002]
- 85000 Da (2 * 85000, homodimer, SDS-PAGE); Escherichia coli, Clostridium pasteurianum [Weidner 1996, Conradt 1984, R๖del 1988, Wagner 1992, Becker 1999, Zhang 2001, Lehtioe 2002]
- 85120 Da (amino acid sequence calculation); Escherichia coli [R๖del 1988]
- 85500 Da (2 * 85500, homodimer, SDS-PAGE); Escherichia coli [Conradt 1984]
- 87000 Da (1 * 87000 + 1 * 83000, TOF-MS flight mass spectrometry, SDS-PAGE); Streptococcus equinus [Asanuma 2000, Asanuma 2002]
- 90000 Da (2 * 90000, SDS-PAGE); Streptococcus mutans [Takahashi 1982]
- 95000 Da (4 * 95000, structure analysis, crystal packing, solution X-ray scattering, and ultracentrifugation); Archaeoglobus fulgidus [Lehtioe 2006]

pH optimum:
- 6.5 (assay at); Acetivibrio thermocellus [Sparling 2006]
- 7-7.5 (Tris-acetate buffer); Clostridium butyricum, Clostridium kluyveri, Clostridium beijerinckii [Thauer 1972]
- 7.4 (assay at); Escherichia coli [Crain 2013]
- 7.5; Clostridium butyricum, Clostridium kluyveri, Clostridium beijerinckii, Streptococcus mutans, Streptococcus equinus [Thauer 1972, Takahashi 1982, Asanuma 2000]
- 7.5 (assay at); Archaeoglobus fulgidus [Lehtioe 2006]
- 7.6 (assay at); Escherichia coli [Yang 2007]
- 7.8-8.4; Escherichia coli [Knappe 1975]
- 7.8-8.5 (forward direction); Escherichia coli [Knappe 1974]
- 8.5 (assay at); Escherichia coli [Nnyepi 2007]

References:
[Weidner 1996] Weidner, G.; Sawers, G. Molecular characterization of the genes encoding pyruvate formate-lyase and its activating enzyme of Clostridium pasteurianum (1996), J. Bacteriol., 178, 2440-2444.
[Conradt 1984] Conradt, H.; Hohmann-Berger, M.; Hohmann, H.P.; Blaschkowski, H.P.; Knappe, J. Pyruvate formate-lyase (inactive form) and pyruvate formate-lyase activating enzyme of Escherichia coli: isolation and structural properties (1984), Arch. Biochem. Biophys., 228, 133-142.
[R๖del 1988] R๖del, W.; Plaga, W.; Frank, W.; Knappe, J. Primary structures of Escherichia coli pyruvate formate-lyase and pyruvate-formate-lyase-activating enzyme deduced from the DNA nucleotide sequences (1988), Eur. J. Biochem., 177, 153-158.
[Thauer 1972] Thauer, R.K.; Kirchniawy, F.H.; Jungermann, K.A. Properties and function of the pyruvate-formate-lyase reaction in clostridiae (1972), Eur. J. Biochem., 27, 282-290.
[Wood 1972] Wood, N.P.; Jungermann, K. Inactivation of the pyruvate formate lyase of Clostridium butyricum (1972), FEBS Lett., 27, 49-52.
[Knappe 1974] Knappe, J.; Balschkowski, H.P.; Gröbner, P.; Schmitt, T. Pyruvate formate-lyase of Escherichia coli: the acetyl-enzyme intermediate (1974), Eur. J. Biochem., 50, 253-263.
[Knappe 1975] Knappe, J.; Blaschkowski, H.P. Pyruvate formate-lyase from Escherichia coli and its activation system (1975), Methods Enzymol., 41B, 508-518.
[Takahashi 1982] Takahashi, S.; Abbe, K.; Yamada, T. Purification of pyruvate formate-lyase from Streptococcus mutans and its regulatory properties (1982), J. Bacteriol., 149, 1034-1040.
[Ulissi-DeMario 1991] Ulissi-DeMario, L.; Brush, E.J.; Kozarich, J.W. Mechanism-based inactivation of pyruvate formate-lyase reaction in Clostridiae (1991), J. Am. Chem. Soc., 113, 4341-4342.
[Wagner 1992] Wagner, A.F.V.; Frey, M.; Neugebauer, F.A.; Schäfer, W.; Knappe, J. The free radical in pyruvate formate-lyase is located on glycine-734 (1992), Proc. Natl. Acad. Sci. USA, 89, 996-1000.
[Knappe 1993] Knappe, J.; Elbert, S.; Frey, M.; Wagner, A.F.V. Pyruvate formate-lyase mechanism involving the protein-based glycyl radical (1993), Biochem. Soc. Trans., 21, 731-734.
[Himo 1998] Himo, F.; Eriksson, L.A. Catalytic mechanism of pyruvate formate-lyase (PFL). A theoretical study (1998), J. Am. Chem. Soc., 120, 11449-11455.
[Becker 1999] Becker, A.; Fritz-Wolf, K.; Kabsch, W.; Knappe, J.; Schultz, S.; Wagner, A.F.V. Structure and mechanism of the glycyl radical enzyme pyruvate formate-lyase (1999), Nat. Struct. Biol., 6, 969-975.
[Asanuma 2000] Asanuma, N.; Hino, T. Effects of pH and energy supply on activity and amount of pyruvate formate-lyase in Streptococcus bovis (2000), Appl. Environ. Microbiol., 66, 3773-3777.
[Zhang 2001] Zhang, W.; Wong, K.K.; Magliozzo, R.S.; Kozarich, J.W. Inactivation of pyruvate formate-lyase by dioxygen: Defining the mechanistic interplay of glycine 734 and cysteine 419 by rapid freeze-quench EPR (2001), Biochemistry, 40, 4123-4130.
[Asanuma 2002] Asanuma, N.; Hino, T. Molecular characterization and expression of pyruvate formate-lyase-activating enzyme in a ruminal bacterium, Streptococcus bovis (2002), Appl. Environ. Microbiol., 68, 3352-3357.
[Becker 2002] Becker, A.; Kabsch, W. X-ray structure of pyruvate formate-lyase in complex with pyruvate and CoA. How the enzyme uses the Cys-418 thiyl radical for pyruvate cleavage (2002), J. Biol. Chem., 277, 40036-40042.
[Lehtioe 2002] Lehtioe, L.; Leppaenen, V.M.; Kozarich, J.W.; Goldman, A. Structure of Escherichia coli pyruvate formate-lyase with pyruvate (2002), Acta Crystallogr. Sect. D, 58, 2209-2212.
[Melchiorsen 2002] Melchiorsen, C.R.; Jokumsen, K.V.; Villadsen, J.; Israelsen, H.; Arnau, J. The level of pyruvate-formate lyase controls the shift from homolactic to mixed-acid product formation in Lactococcus lactis (2002), Appl. Microbiol. Biotechnol., 58, 338-344.
[Hasona 2004] Hasona, A.; Kim, Y.; Healy, F.G.; Ingram, L.O.; Shanmugam, K.T. Pyruvate formate lyase and acetate kinase are essential for anaerobic growth of Escherichia coli on xylose (2004), J. Bacteriol., 186, 7593-7600.
[Plaga 2000] Plaga, W.; Vielhaber, G.; Wallach, J.; Knappe, J. Modification of Cys-418 of pyruvate format-lyase by methacrylic acid, based on its radical mechanism (2000), FEBS Lett., 466, 45-48.
[Boxma 2004] Boxma, B.; Voncken, F.; Jannink, S.; van Alen, T.; Akhmanova, A.; van Weelden, S.W.; van Hellemond, J.J.; Ricard, G.; Huynen, M.; Tielens, A.G.; Hackstein, J.H. The anaerobic chytridiomycete fungus Piromyces sp. E2 produces ethanol via pyruvate:formate lyase and an alcohol dehydrogenase E (2004), Mol. Microbiol., 51, 1389-1399.
[Takahashi-Abbe 2003] Takahashi-Abbe, S.; Abe, K.; Takahashi, N. Biochemical and functional properties of a pyruvate formate-lyase (PFL)-activating system in Streptococcus mutans (2003), Oral Microbiol. Immunol., 18, 293-297.
[Derzelle 2005] Derzelle, S.; Bolotin, A.; Mistou, M.Y.; Rul, F. Proteome analysis of Streptococcus thermophilus grown in milk reveals pyruvate formate-lyase as the major upregulated protein (2005), Appl. Environ. Microbiol., 71, 8597-8605.
[Nnyepi 2007] Nnyepi, M.R.; Peng, Y.; Broderick, J.B. Inactivation of E. coli pyruvate formate-lyase: role of AdhE and small molecules (2007), Arch. Biochem. Biophys., 459, 1-9.
[Yang 2007] Yang, D.F.; Wei, Y.T.; Huang, R.B. Computer-aided design of the stability of pyruvate formate-lyase from Escherichia coli by site-directed mutagenesis (2007), Biosci. Biotechnol. Biochem., 71, 746-753.
[Zhu 2007] Zhu, J.; Shalel-Levanon, S.; Bennett, G.; San, K.Y. The YfiD protein contributes to the pyruvate formate-lyase flux in an Escherichia coli arcA mutant strain (2007), Biotechnol. Bioeng., 97, 138-143.
[Sparling 2006] Sparling, R.; Islam, R.; Cicek, N.; Carere, C.; Chow, H.; Levin, D.B. Formate synthesis by Clostridium thermocellum during anaerobic fermentation (2006), Can. J. Microbiol., 52, 681-688.
[Lucas 2005] Lucas, M.d.e.F.; Ramos, M.J. Theoretical study of the suicide inhibition mechanism of the enzyme pyruvate formate lyase by methacrylate (2005), J. Am. Chem. Soc., 127, 6902-6909.
[Atteia 2006] Atteia, A.; van Lis, R.; Gelius-Dietrich, G.; Adrait, A.; Garin, J.; Joyard, J.; Rolland, N.; Martin, W. Pyruvate formate-lyase and a novel route of eukaryotic ATP synthesis in Chlamydomonas mitochondria (2006), J. Biol. Chem., 281, 9909-9918.
[Lehtioe 2006] Lehtioe, L.; Grossmann, J.G.; Kokona, B.; Fairman, R.; Goldman, A. Crystal structure of a glycyl radical enzyme from Archaeoglobus fulgidus (2006), J. Mol. Biol., 357, 221-235.
[Hemschemeier 2008] Hemschemeier, A.; Jacobs, J.; Happe, T. Biochemical and physiological characterization of the pyruvate formate-lyase Pfl1 of Chlamydomonas reinhardtii, a typically bacterial enzyme in a eukaryotic alga (2008), Eukaryot. Cell, 7, 518-526.
[Condic-Jurkic 2008] Condic-Jurkic, K.; Perchyonok, V.T.; Zipse, H.; Smith, D.M. On the modeling of arginine-bound carboxylates: A case study with Pyruvate Formate-Lyase (2008), J. Comput. Chem., 29, 2425-2433.
[Wang 2010] Wang, Q.; Ou, M.S.; Kim, Y.; Ingram, L.O.; Shanmugam, K.T. Metabolic Flux Control at the Pyruvate Node in an Anaerobic Escherichia coli with Active Pyruvate Dehydrogenase (2010), Appl. Environ. Microbiol., 76, 2107-2114.
[Yesilkaya 2009] Yesilkaya, H.; Spissu, F.; Carvalho, S.M.; Terra, V.S.; Homer, K.A.; Benisty, R.; Porat, N.; Neves, A.R.; Andrew, P.W. Pyruvate formate lyase is required for pneumococcal fermentative metabolism and virulence (2009), Infect. Immun., 77, 5418-5427.
[Utrilla 2009] Utrilla, J.; Gosset, G.; Martinez, A. ATP limitation in a pyruvate formate lyase mutant of Escherichia coli MG1655 increases glycolytic flux to D-lactate (2009), J. Ind. Microbiol. Biotechnol., 36, 1057-1062.
[Leibig 2011] Leibig, M.; Liebeke, M.; Mader, D.; Lalk, M.; Peschel, A.; Goetz, F. Pyruvate formate lyase acts as a formate supplier for metabolic processes during anaerobiosis in Staphylococcus aureus (2011), J. Bacteriol., 193, 952-962.
[Crain 2013] Crain, A.V.; Broderick, J.B. Pyruvate formate-lyase and its activation by pyruvate formate-lyase activating enzyme (2013), J. Biol. Chem., 289, 5723-5729.
[Zhou 2015] Zhou, J.; Olson, D.; Lanahan, A.; Tian, L.; Murphy, S.; Lo, J.; Lynd, L. Physiological roles of pyruvate ferredoxin oxidoreductase and pyruvate formate-lyase in Thermoanaerobacterium saccharolyticum JW/SL-YS485 (2015), Biotechnol. Biofuels, 8, 138.
[Zhang 2015a] Zhang, Y.; Dai, Z.; Krivoruchko, A.; Chen, Y.; Siewers, V.; Nielsen, J. Functional pyruvate formate lyase pathway expressed with two different electron donors in Saccharomyces cerevisiae at aerobic growth (2015), FEMS Yeast Res., 15, fov024.
[Khelifi 2014] Khelifi, N.; Amin Ali, O.; Roche, P.; Grossi, V.; Brochier-Armanet, C.; Valette, O.; Ollivier, B.; Dolla, A.; Hirschler-Rea, A. Anaerobic oxidation of long-chain n-alkanes by the hyperthermophilic sulfate-reducing archaeon, Archaeoglobus fulgidus (2014), ISME J., 8, 2153-2166.
[Doi 2014] Doi, Y.; Ikegami, Y. Pyruvate formate-lyase is essential for fumarate-independent anaerobic glycerol utilization in the Enterococcus faecalis strain W11 (2014), J. Bacteriol., 196, 2472-2480.
[Doberenz 2014] Doberenz, C.; Zorn, M.; Falke, D.; Nannemann, D.; Hunger, D.; Beyer, L.; Ihling, C.H.; Meiler, J.; Sinz, A.; Sawers, R.G. Pyruvate formate-lyase interacts directly with the formate channel FocA to regulate formate translocation (2014), J. Mol. Biol., 426, 2827-2839.
[Zhang 2015b] Zhang, Y.; Dai, Z.; Krivoruchko, A.; Chen, Y.; Siewers, V.; Nielsen, J. Functional pyruvate formate lyase pathway expressed with two different electron donors in Saccharomyces cerevisiae at aerobic growth (2015), FEMS Yeast Res., 15, fov024 .
[Crain 2014] Crain, A.; Broderick, J. Pyruvate formate-lyase and its activation by pyruvate formate-lyase activating enzyme (2014), J. Biol. Chem., 289, 5723-5729 .
[Al-Bayati 2017] Al-Bayati, F.A.; Kahya, H.F.; Damianou, A.; Shafeeq, S.; Kuipers, O.P.; Andrew, P.W.; Yesilkaya, H. Pneumococcal galactose catabolism is controlled by multiple regulators acting on pyruvate formate lyase (2017), Sci. Rep., 7, 43587 .
[Zelcbuch 2016] Zelcbuch, L.; Lindner, S.N.; Zegman, Y.; Vainberg Slutskin, I.; Antonovsky, N.; Gleizer, S.; Milo, R.; Bar-Even, A. Pyruvate formate-lyase enables efficient growth of Escherichia coli on acetate and formate (2016), Biochemistry, 55, 2423-2426 .
[Hanzevacki 2019a] Hanzevacki, M.; Condic-Jurkic, K.; Banhatti, R.D.; Smith, A.S.; Smith, D.M. The influence of chemical change on protein dynamics a case study with pyruvate formate-lyase (2019), Chemistry, 25, 8741-8753 .
[Hanzevacki 2019b] Hanzevacki, M.; Banhatti, R.D.; Condic-Jurkic, K.; Smith, A.S.; Smith, D.M. Exploring reactive conformations of coenzyme A during binding and unbinding to pyruvate formate-lyase (2019), J. Phys. Chem. A, 123, 9345-9356 .
[Kim 2019] Kim, S.; Lee, J.; Lee, S.; Ha, J.; Lee, J.; Choi, Y.; Oh, H.; Yoon, Y.; Choi, K. Invasion of intestinal cells by Staphylococcus aureus is mediated by pyruvate formate lyase (Pfl) protein (2019), J. Pure Appl. Microbiol., 13, 647-652 .
[Byer 2018] Byer, A.S.; McDaniel, E.C.; Impano, S.; Broderick, W.E.; Broderick, J.B. Mechanistic studies of radical SAM enzymes pyruvate formate-lyase activating enzyme and lysine 2,3-aminomutase case studies (2018), Methods Enzymol., 606, 269-318 .